Baclofen
Rattus norvegicus, Comparative Toxicogenomics Database, MeSH D001418

Baclofen results in decreased expression of protein:
- Fshb, Lhb (PMID 29774754)

Baclofen results in increased phosphorylation of protein:
- Mapk1, Mapk3 (PMID 24668805)

Baclofen results in decreased expression of mRNA:
- Drd3 (PMID 7878047)

Interactions in context:
- Baclofen inhibits the reaction [Cocaine results in increased expression of FOS protein] (PMID 16930414)
- Baclofen inhibits the reaction [Diethylhexyl Phthalate results in increased expression of FSHB protein] (PMID 29774754)
- Baclofen inhibits the reaction [Diethylhexyl Phthalate results in increased expression of LHB protein] (PMID 29774754)
- CGP 56999A inhibits the reaction [Baclofen results in increased phosphorylation of MAPK1 protein] (PMID 24668805)
- CGP 56999A inhibits the reaction [Baclofen results in increased phosphorylation of MAPK3 protein] (PMID 24668805)
- Baclofen inhibits the reaction [Amphetamine results in increased expression of PDYN mRNA] (PMID 15033416, 15592348)
- Baclofen inhibits the reaction [Amphetamine results in increased expression of PENK mRNA] (PMID 15033416, 15592348)
- Baclofen inhibits the reaction [Amphetamine results in increased expression of SCG2 mRNA] (PMID 15033416, 15592348)
- Baclofen inhibits the reaction [Amphetamine results in increased expression of TAC1 mRNA] (PMID 15033416)

Effects on cell and tissue processes:
- Baclofen inhibits the reaction [Magnesium affects cellular calcium ion homeostasis], in Hippocampus, Neurons, Cells, Cultured (PMID 27262380)
- Baclofen affects chemical synaptic transmission, in Prefrontal Cortex (PMID 17382915)
- Baclofen affects chemical synaptic transmission, in Dentate Gyrus (PMID 12694808)
- Baclofen results in decreased chemical synaptic transmission, in Olfactory Pathways (PMID 6283413)
- Baclofen inhibits the reaction [Rhodopsin results in increased evoked excitatory postsynaptic potential], in Dorsal Raphe Nucleus, Serotonergic Neurons (PMID 27114535)
- 2-hydroxysaclofen inhibits the reaction [Baclofen affects excitatory postsynaptic potential], in Supraoptic Nucleus, Neurons (PMID 10858618)
- (3-aminopropyl)(n-butyl)phosphinic acid inhibits the reaction [Baclofen inhibits the reaction [Excitatory Amino Acid Agents affects excitatory postsynaptic potential]], in Supraoptic Nucleus (PMID 8871228)
- 4-Aminopyridine inhibits the reaction [Baclofen results in decreased excitatory postsynaptic potential], in Suprachiasmatic Nucleus, Neurons (PMID 16709723)
- Baclofen affects excitatory postsynaptic potential, in Supraoptic Nucleus, Neurons (PMID 10858618)
- Baclofen affects excitatory postsynaptic potential, in Neurons (PMID 11738257)
- Baclofen affects excitatory postsynaptic potential, in CA3 Region, Hippocampal, Neurons (PMID 12527730)
- Baclofen inhibits the reaction [Excitatory Amino Acid Agents affects excitatory postsynaptic potential], in Supraoptic Nucleus (PMID 8871228)
- Baclofen results in decreased excitatory postsynaptic potential, in Superior Colliculi, Neurons (PMID 11958859)
- Baclofen results in decreased excitatory postsynaptic potential, in Suprachiasmatic Nucleus, Neurons (PMID 16709723)
- Baclofen results in decreased excitatory postsynaptic potential, in Corpus Striatum, Neurons (PMID 8105549)
- Baclofen results in decreased excitatory postsynaptic potential, in Neocortex, Neurons (PMID 3309263)
- Baclofen results in increased excitatory postsynaptic potential, in CA3 Region, Hippocampal (PMID 2509234)
- Baclofen results in increased excitatory postsynaptic potential, in Dentate Gyrus (PMID 7552259)
- CGP 35348 inhibits the reaction [Baclofen affects excitatory postsynaptic potential], in Neurons (PMID 11738257)
- CGP 55845A inhibits the reaction [Baclofen affects excitatory postsynaptic potential], in CA3 Region, Hippocampal, Neurons (PMID 12527730)
- CGP 55845A inhibits the reaction [Baclofen results in decreased excitatory postsynaptic potential], in Superior Colliculi, Neurons (PMID 11958859)
- Mibefradil inhibits the reaction [Baclofen results in decreased excitatory postsynaptic potential], in Suprachiasmatic Nucleus, Neurons (PMID 16709723)
- omega-agatoxin-Aa4b inhibits the reaction [Baclofen results in decreased excitatory postsynaptic potential], in Suprachiasmatic Nucleus, Neurons (PMID 16709723)
- omega-Conotoxin GVIA inhibits the reaction [Baclofen results in decreased excitatory postsynaptic potential], in Suprachiasmatic Nucleus, Neurons (PMID 16709723)
- saclofen inhibits the reaction [Baclofen inhibits the reaction [Excitatory Amino Acid Agents affects excitatory postsynaptic potential]], in Supraoptic Nucleus (PMID 8871228)
- saclofen inhibits the reaction [Baclofen results in decreased excitatory postsynaptic potential], in Corpus Striatum, Neurons (PMID 8105549)
- Baclofen inhibits the reaction [[Diethylhexyl Phthalate affects gamma-aminobutyric acid metabolic process] which results in decreased abundance of gamma-Aminobutyric Acid], in Hypothalamus (PMID 29774754)
- Baclofen results in increased gamma-aminobutyric acid signaling pathway, in Dorsal Raphe Nucleus, Serotonergic Neurons (PMID 27114535)
- 2-hydroxysaclofen inhibits the reaction [Baclofen affects inhibitory postsynaptic potential], in Supraoptic Nucleus, Neurons (PMID 10858618)
- Baclofen affects inhibitory postsynaptic potential, in Supraoptic Nucleus, Neurons (PMID 10858618)
- Baclofen affects inhibitory postsynaptic potential, in CA3 Region, Hippocampal, Neurons (PMID 12527730)
- Baclofen affects the reaction [Kynurenic Acid results in increased inhibitory postsynaptic potential], in Supraoptic Nucleus, Neurons (PMID 9497428)
- Baclofen results in decreased inhibitory postsynaptic potential, in Hippocampus, Neurons, Cells, Cultured (PMID 2352187)
- Baclofen results in decreased inhibitory postsynaptic potential, in Purkinje Cells, Axons (PMID 8544987)
- Baclofen results in decreased inhibitory postsynaptic potential, in Corpus Striatum, Neurons (PMID 8105549)
- Baclofen results in decreased inhibitory postsynaptic potential, in Neurons (PMID 11738257)
- Baclofen results in decreased inhibitory postsynaptic potential, in Neocortex, Neurons (PMID 3309263)
- CGP 35348 inhibits the reaction [Baclofen affects the reaction [Kynurenic Acid results in increased inhibitory postsynaptic potential]], in Supraoptic Nucleus, Neurons (PMID 9497428)
- CGP 35348 inhibits the reaction [Baclofen results in decreased inhibitory postsynaptic potential], in Purkinje Cells, Axons (PMID 8544987)
- CGP 35348 inhibits the reaction [Baclofen results in decreased inhibitory postsynaptic potential], in Neurons (PMID 11738257)
- CGP 55845A inhibits the reaction [Baclofen affects inhibitory postsynaptic potential], in CA3 Region, Hippocampal, Neurons (PMID 12527730)
- saclofen inhibits the reaction [Baclofen results in decreased inhibitory postsynaptic potential], in Corpus Striatum, Neurons (PMID 8105549)
- Baclofen affects monoatomic ion transport, in Suprachiasmatic Nucleus (PMID 16709723)
- Baclofen results in increased negative regulation of synaptic transmission, GABAergic, in Nucleus Accumbens, Neurons (PMID 1678016)
- Baclofen results in increased negative regulation of synaptic transmission, glutamatergic, in Nucleus Accumbens, Neurons (PMID 1678016)
- Baclofen promotes the reaction [Sevoflurane results in increased negative regulation of transmission of nerve impulse], in CA1 Region, Hippocampal (PMID 9059206)
- Baclofen inhibits the reaction [Rhodopsin results in increased positive regulation of cation transmembrane transport], in Dorsal Raphe Nucleus, Serotonergic Neurons (PMID 27114535)
- Baclofen affects regulation of blood pressure, in Arteries (PMID 7882186)
- Baclofen results in increased regulation of blood pressure, in Cardiovascular System (PMID 6115905)
- CGP 35348 inhibits the reaction [Baclofen affects regulation of blood pressure], in Arteries (PMID 7882186)
- Baclofen inhibits the reaction [Norepinephrine results in decreased regulation of heart rate], in Cardiovascular System (PMID 6115905)
- Baclofen results in increased regulation of heart rate, in Cardiovascular System (PMID 11271399, 7882186)
- Baclofen affects regulation of membrane potential, in Brain, Neurons (PMID 2850064)
- Baclofen inhibits the reaction [[Diethylhexyl Phthalate affects testosterone biosynthetic process] which results in decreased abundance of Testosterone], in Plasma (PMID 29774754)
